Pathway figure: Inhibition of EMT in NSCLC cells
Paper: The role of epithelial to mesenchymal transition in resistance to epidermal growth factor receptor tyrosine kinase inhibitors in non-small cell lung cancer. Kristine Raaby Jakobsen, et al. Transl Lung Cancer Res. 2016 Apr;5(2):172-182. PMC4858579, F3

Caption: Inhibition of EMT in NSCLC cells. (A) The HDAC inhibitor entinostat maintains an open chromatin structure and the transcription of E-cadherin. Entinostat hereby enforces the epithelial state and prevent EMT; (B) selumetinib inhibits MEK and thus the MAPK pathways. As the MAPK pathway is involved in receptor tyrosine kinase signaling as well as TGF-β signaling, selumetinib has potential both as a first line treatment and as a treatment upon resistance development. EMT, epithelial to mesenchymal transition; NSCLC, non-small cell lung cancer; HDAC, histone deacetylase; TGF-β, transforming growth factor-β.
